HIPK3 (homeodomain interacting protein kinase 3)
Homo sapiens, PhosphoSitePlus kinase-substrate dataset

Notation: residue and position, then seven residues on each side, with modifiable residues in lower case

Substrates (1):
- DAXX (death domain associated protein): S668 KKICtLPsPPsPLAs (in vivo)
